Pathway figure: Schematic illustration for the design of a bioinspired ionic microreactor
Paper: Bioinspired Microreactor for Iodide Adsorption and Photooxidation Recovery. Xuewen Cao, et al. Adv Sci (Weinh). 2026 Apr;13(23). PMC13104070, F1

Caption: Schematic illustration for the design of a bioinspired ionic microreactor. (a) Schematic illustration of the natural I− ions uptake and oxidation pathway in thyroid follicular cells. (b) Schematic illustration for the mechanism of the bioinspired microreactor constructed based on the porous organic polymer platform for I− ions recovery. Step I indicates the cationic porous organic polymer framework that can electrostatically attract negatively charged I− ions. Step II indicates that I− ions are preconcentrated within the confined microenvironment. Step III indicates that upon light irradiation, the preconcentrated I− ions undergo oxidative conversion into polyiodide species, yielding a light‐activated microreactor that mimics the enzymatic oxidation process in thyroid follicular lumens
